Transcript levels of auxin and ethylene signaling pathway-related genes during paradormant bud release
Comparative transcriptome analysis of genes involved in paradormant bud release response in ‘Summer Black’ grape. Shaogang Fan, et al. Front Plant Sci. 2023;14(NA):1236141. PMC10561283, F6

Transcript levels of auxin and ethylene signaling pathway-related genes during paradormant bud release. (A) Auxin and (B) ethylene signal transduction pathway.
